Protoporphyrin-IX biosynthesis in Xanthomonas oryzae pv. oryzae (strain KACC10331 / KXO85)

Class: Porphyrin-containing compound metabolism

Sub-pathway: 5-aminolevulinate from L-glutamyl-tRNA(Glu)
Step 1 of 2: Glutamyl-tRNA reductase, gene hemA (XOO3607), UniProt Q5GWR0, EC 1.2.1.70
  (S)-4-amino-5-oxopentanoate + tRNA(Glu) + NADP(+) = L-glutamyl-tRNA(Glu) + NADPH + H(+) [RHEA:12344]
  Function: Catalyzes the NADPH-dependent reduction of glutamyl-tRNA(Glu) to glutamate 1-semialdehyde (GSA).
  Evidence for the pathway: by sequence model
Step 2 of 2: Glutamate-1-semialdehyde 2,1-aminomutase, gene hemL (XOO1232), UniProt Q5H3I5, EC 5.4.3.8
  (S)-4-amino-5-oxopentanoate = 5-aminolevulinate [RHEA:14265]
  Cofactors: pyridoxal 5'-phosphate
  Location: Cytoplasm
  Evidence for the pathway: by sequence model

Sub-pathway: coproporphyrinogen-III from 5-aminolevulinate
Step 2 of 4: Porphobilinogen deaminase, gene hemC (XOO4007), UniProt Q5GVL2, EC 2.5.1.61
  4 porphobilinogen + H2O = hydroxymethylbilane + 4 NH4(+) [RHEA:13185]
  Cofactors: dipyrromethane
  Evidence for the pathway: by sequence model
Step 4 of 4: Uroporphyrinogen decarboxylase, gene hemE (XOO1242), UniProt Q5H3H5, EC 4.1.1.37
  uroporphyrinogen III + 4 H(+) = coproporphyrinogen III + 4 CO2 [RHEA:19865]
  Location: Cytoplasm
  Function: Catalyzes the decarboxylation of four acetate groups of uroporphyrinogen-III to yield coproporphyrinogen-III.
  Evidence for the pathway: by sequence model

Sub-pathway: protoporphyrinogen-IX from coproporphyrinogen-III (O2 route)
Step 1 of 1: Oxygen-dependent coproporphyrinogen-III oxidase, gene hemF (XOO4239), UniProt Q5GUY0, EC 1.3.3.3
  coproporphyrinogen III + O2 + 2 H(+) = protoporphyrinogen IX + 2 CO2 + 2 H2O [RHEA:18257]
  Cofactors: a divalent metal cation
  Location: Cytoplasm
  Function: Involved in the heme biosynthesis. Catalyzes the aerobic oxidative decarboxylation of propionate groups of rings A and B of coproporphyrinogen-III to yield the vinyl groups in protoporphyrinogen-IX.
  Evidence for the pathway: by sequence model
